MNXR143772: 13-beta-D-GLUCOSYLOXYDOCOSANOATE-TRANS-GLUCOSE

Reaction: UDP + 13-sophorosyloxydocosanoic acid = UDP-alpha-D-glucose + 13-(beta-D-glucosyloxy)docosanoate
Mass and charge balanced.
Compounds:
- UDP (MNXM1102128; chebi:58223), C9H11N2O12P2, charge -3, SMILES O=C1C=CN([C@@H]2O[C@H](COP(=O)([O-])OP(=O)([O-])[O-])[C@@H](O)[C@H]2O)C(=O)N1
- 13-sophorosyloxydocosanoic acid (MNXM8020; chebi:26723), C34H64O13, charge 0, SMILES CCCCCCCCCC(CCCCCCCCCCCC(=O)O)O[C@@H]1O[C@H](CO)[C@@H](O)[C@H](O)[C@H]1O[C@@H]1O[C@H](CO)[C@@H](O)[C@H](O)[C@H]1O
- UDP-alpha-D-glucose (MNXM1364019; chebi:58885), C15H22N2O17P2, charge -2, SMILES O=C1C=CN([C@@H]2O[C@H](COP(=O)([O-])OP(=O)([O-])O[C@H]3O[C@H](CO)[C@@H](O)[C@H](O)[C@H]3O)[C@@H](O)[C@H]2O)C(=O)N1
- 13-(beta-D-glucosyloxy)docosanoate (MNXM3788; chebi:36487), C28H53O8, charge -1, SMILES CCCCCCCCCC(CCCCCCCCCCCC(=O)[O-])O[C@@H]1O[C@H](CO)[C@@H](O)[C@H](O)[C@H]1O
EC numbers: 2.4.1.158 (13-hydroxydocosanoate 13-beta-glucosyltransferase)

The same reaction in each source database:
- MetaCyc GLUCOSYLOXYDOCOSANOATE-TRANS-RXN (13-beta-D-GLUCOSYLOXYDOCOSANOATE-TRANS-GLUCOSE): UDP-alpha-D-glucose + 13-beta-D-glucosyloxydocosanoate => sophorosyloxydocosanoate + UDP + H+
- ModelSEED rxn19818 (13-beta-D-GLUCOSYLOXYDOCOSANOATE-TRANS-GLUCOSE; GLUCOSYLOXYDOCOSANOATE-TRANS-RXN.c): 13-beta-D-Glucosyloxydocosanoate + UDP-GLUCOSE = UDP + 13-Sophorosyloxydocosanoic acid
- ModelSEED rxn36733 (13-beta-D-GLUCOSYLOXYDOCOSANOATE-TRANS-GLUCOSE; GLUCOSYLOXYDOCOSANOATE-TRANS-RXN.c.metaexp.CPD-12575): UDP-glucose + 13-beta-D-Glucosyloxydocosanoate = UDP + 13-Sophorosyloxydocosanoic acid
